Reaction: D-Glyceraldehyde 3-phosphate + L-Arginine <-> Phosphate + L-N2-(2-Carboxyethyl)arginine (SABIO-RK)
Pathways: Biosynthesis of secondary metabolites; Clavulanic acid biosynthesis; Metabolic pathways
KEGG Reaction: R05465